# differentially expressed in FDCP 8
KEGG ortholog K29174
Symbol: DEF8
